MNXR206139: reaction in the MetaNetX namespace

Reaction: 2 nitrite [side 1] + ubiquinol-8 [side 2] + 2 H(+) [side 1] = 2 nitric oxide [side 1] + ubiquinone-8 [side 2] + 2 H2O [side 1]
Mass and charge balanced. Transport between compartments.
Compounds:
- nitrite (MNXM107; chebi:16301), NO2, charge -1, SMILES O=N[O-]
- ubiquinol-8 (MNXM191; chebi:61682), C49H76O4, charge 0, SMILES COC1=C(O)C(C)=C(C/C=C(\C)CC/C=C(\C)CC/C=C(\C)CC/C=C(\C)CC/C=C(\C)CC/C=C(\C)CC/C=C(\C)CCC=C(C)C)C(O)=C1OC
- H(+) (MNXM1; mnx:PROTON), H, charge 1, SMILES [H+]
- nitric oxide (MNXM1107902; chebi:16480), NO, charge 0, SMILES [N]=O
- ubiquinone-8 (MNXM1368798; chebi:61683), C49H74O4, charge 0, SMILES COC1=C(OC)C(=O)C(C/C=C(\C)CC/C=C(\C)CC/C=C(\C)CC/C=C(\C)CC/C=C(\C)CC/C=C(\C)CC/C=C(\C)CCC=C(C)C)=C(C)C1=O
- H2O (WATER; mnx:WATER), H2O, charge 0, SMILES [H]O[H]

The same reaction in each source database:
- VMH NO2rDuq: 2 h [extracellular] + Ubiquinol-8 [cytosol] + 2 Nitrite [extracellular] => 2 Water [extracellular] + Ubiquinone-8 [cytosol] + 2 Nitric oxide [extracellular]
- VMH NO2rDuqpp: 2 h [periplasm] + Ubiquinol-8 [cytosol] + 2 Nitrite [periplasm] => 2 Water [periplasm] + Ubiquinone-8 [cytosol] + 2 Nitric oxide [periplasm]
